Histidine Metabolism in Salmonella enterica subsp. enterica serovar Typhimurium str. LT2
Subsystem of STM_v1_0, a genome-scale metabolic model of Salmonella enterica subsp. enterica serovar Typhimurium str. LT2. It holds 13 reactions and 12 genes.

1. Phosphoribosylpyrophosphate synthetase, EC 2.7.6.1
   ATP + Alpha-D-Ribose 5-phosphate => AMP + H+ + 5-Phospho-alpha-D-ribose 1-diphosphate  (cytosol)
   Genes: prsA

2. ATP phosphoribosyltransferase, EC 2.4.2.17
   ATP + 5-Phospho-alpha-D-ribose 1-diphosphate => Diphosphate + 1-(5-Phosphoribosyl)-ATP  (cytosol)
   Genes: hisG

3. Phosphoribosyl-ATP pyrophosphatase, EC 3.6.1.31
   H2O + 1-(5-Phosphoribosyl)-ATP => H+ + Diphosphate + 1-(5-Phosphoribosyl)-AMP  (cytosol)
   Genes: hisI

4. Phosphoribosyl-AMP cyclohydrolase, EC 3.5.4.19
   H2O + 1-(5-Phosphoribosyl)-AMP => 1-(5-Phosphoribosyl)-5-[(5-phosphoribosylamino)methylideneamino]imidazole-4-carboxamide  (cytosol)
   Genes: hisI

5. 1-(5-phosphoribosyl)-5-[(5-phosphoribosylamino)methylideneamino)imidazole-4-carboxamide isomerase, EC 5.3.1.16
   1-(5-Phosphoribosyl)-5-[(5-phosphoribosylamino)methylideneamino]imidazole-4-carboxamide <=> 5-[(5-phospho-1-deoxyribulos-1-ylamino)methylideneamino]-1-(5-phosphoribosyl)imidazole-4-carboxamide  (cytosol)
   Genes: hisA

6. Imidazole-glycerol-3-phosphate synthase, EC 4.1.3.-, 2.4.2.-
   L-Glutamine + 5-[(5-phospho-1-deoxyribulos-1-ylamino)methylideneamino]-1-(5-phosphoribosyl)imidazole-4-carboxamide => 5-Amino-1-(5-Phospho-D-ribosyl)imidazole-4-carboxamide + D-erythro-1-(Imidazol-4-yl)glycerol 3-phosphate + L-Glutamate + H+  (cytosol)
   Genes: hisH and hisF

7. Imidazoleglycerol-phosphate dehydratase, EC 4.2.1.19
   D-erythro-1-(Imidazol-4-yl)glycerol 3-phosphate => H2O + 3-(Imidazol-4-yl)-2-oxopropyl phosphate  (cytosol)
   Genes: hisB

8. Histidinol-phosphate transaminase, EC 2.6.1.9
   L-Glutamate + 3-(Imidazol-4-yl)-2-oxopropyl phosphate => 2-Oxoglutarate + L-Histidinol phosphate  (cytosol)
   Genes: hisC

9. Histidinol-phosphatase, EC 3.1.3.15
   H2O + L-Histidinol phosphate => L-Histidinol + Phosphate  (cytosol)
   Genes: hisB

10. Histidinol dehydrogenase, EC 1.1.1.23
   H2O + L-Histidinol + 2 NAD+ => 3 H+ + L-Histidine + 2 NADH  (cytosol)
   Genes: hisD

11. Histidase r, EC 4.3.1.3
   L-Histidine => Ammonium + Urocanate  (cytosol)
   Genes: hutH Closed in the default model.

12. 4 Imidazolone 5 propanoate propionase
   4-Imidazolone-5-propanoate + H2O => N-Formimino-L-glutamate  (cytosol)
   Genes: hutI

13. N Formimino L glutamate formiminohydrolase
   H2O + N-Formimino-L-glutamate => Formamide + L-Glutamate  (cytosol)
   Genes: hutG